FA synthesis in an organism that the file does not name
Subsystem of OptFlux repository model iJK849, a genome-scale metabolic model of an organism that the file does not name. It holds 1 reaction.

1. acetyl-coa carboxylase
   ATP C10H12N5O13P3 + acca + hco3 <-> ADP C10H12N5O10P2 + Phosphate + mcoa  (compartment p)